A biochemical reaction

## Equation
CDP-ethanolamine + 1-Alkyl-2-acylglycerol <=> CMP + 1-Alkyl-2-acylglycerophosphoethanolamine

## Compounds
* CMP (C00055, C9H14N3O8P)
* CDP-ethanolamine (C00570, C11H20N4O11P2)
* 1-Alkyl-2-acylglycerol (C03201, C4H6O4R2)
* 1-Alkyl-2-acylglycerophosphoethanolamine (C04475, C6H12NO7PR2)

## Substrate-product pairs
* CMP / CDP-ethanolamine (RC00002)
* 1-Alkyl-2-acylglycerol / 1-Alkyl-2-acylglycerophosphoethanolamine (RC00017)

## Pathways
* Ether lipid metabolism (map00565)
* Metabolic pathways (map01100)

This reaction is CDPethanolamine:1-alkyl-2-acylglycerol ethanolaminephosphotransferase.
KEGG reaction R06364

## Enzymes
* ethanolaminephosphotransferase (EC 2.7.8.1)

## Orthologs
* ethanolaminephosphotransferase (EPT1, K00993): human SELENOI; budding yeast EPT1; Arabidopsis AAPT1, AAPT2
* choline/ethanolamine phosphotransferase (CEPT1, K13644): human CEPT1

## Cross-references
* RHEA: 36190
